MNXR193848: reaction in the MetaNetX namespace

Reaction: roxarsone (III)-glutathione complex + 2 H2O = 2 glutathione + roxarsone (III)
Mass and charge balanced.

The same reaction in each source database:
- MetaCyc RXN-22359: roxarsone (III) + 2 glutathione => roxarsone (III)-glutathione complex + 2 H2O
